Organism: Homo sapiens
Source: DisGeNet, disease

Members (142):
1. ABCB6, ADAMTS7, ADARB1, ADGRD2, AKR1C1, AKR1C2, AKR1C3, ANLN, ARHGAP23, ARHGAP30, ASPM, ATF1, AZGP1, BAX, BBOF1, BCL11A, BCL2, BLOC1S3, BMP15, CAMK2D, CARMIL3, CCNB1, CCNE2, CDC6, CDH15, CEP55, CGB8, CIMAP1B, CKS2, CLDN4, CMTR2, CNTROB, CYP19A1, DACT3, DCBLD2, DDX54, DLG4, DMD, DUX4L5, ELAVL3, EMSY, ERRFI1, FBXO44, FGF18, FLT4, FOXP3, FSHR, FUT7, GAB1, GDF9
2. GNAS, GP1BB, HACD1, HELLS, HMMR, HOOK3, HSD3B1, HSD3B2, IGHG1, IL34, INS, IQCC, ISYNA1, JSRP1, KICS2, KRT3, LARP4, LEP, LHB, LIF, LIFR, LMNA, LPCAT2, LRATD1, LSM5, LTK, MAD2L1, MANEA, MAPK8IP3, MAPRE3, MGAT5B, MORN1, MTNR1B, MYBL1, NMNAT3, NOP53, NPB, NRG1, PBK, PDE3B, PDLIM4, PLEKHG5, PNPLA2, PRKD2, PTAFR, PTCRA, PTGER3, PWWP2B, RAB2A, RACGAP1
3. RASL10B, RBP4, REXO1, RHPN1, RP2, RPL37A, RRM2, RUNX3, S100A7A, S100P, SAP30L, SCNN1A, SCT, SFTPC, SOX15, SPATA21, SPTBN4, SRD5A1, SRSF10, STAR, TAB1, TBX1, TCF15, TEAD2, TFRC, THAP3, TMEFF2, TMEM151A, TMEM151B, TMF1, TNPO2, TNRC6B, TONSL, TOP2A, TRPV6, TTK, TTLL9, UBE2H, ZMYM5, ZNF205, ZNF430, ZSWIM9

Category: Sclerocystic Ovaries